Pathway figure: Twinkle twinkle brittle star: the draft genome of Ophioderma brevispinum (Echinodermata: Ophiuroidea) as a resource for regeneration research
Paper: Twinkle twinkle brittle star: the draft genome of Ophioderma brevispinum (Echinodermata: Ophiuroidea) as a resource for regeneration research. Vladimir Mashanov, et al. BMC Genomics. 2022;23:574. PMC9367165, F2
Automatic matches of the figure's words to Homo sapiens gene names (unchecked): FURIN, ACBD3, NUMB, LNX2, POFUT1, HEY, NEDD4, HDAC1, MESP2

Caption: Simplified diagram of the Notch signaling pathway. The pathway is mediated by juxtacrine signaling that requires direct physical contact between the signaling and receptor cells. The Delta/Serrate (Jagged) ligands and Notch receptors are transmembrane proteins embedded into the plasma membrane of the signaling and receptor cells, respectively. Ligand-receptor interaction triggers conformational changes in the Notch protein that allows for proteolytic cleavage of the receptor by the ADAM metalloprotease and the multiprotein γ-secretase complex. The latter includes the catalytic component presenilin, as well as regulatory/stabilizing subunits nicastrin, Aph-1, and Pen (presenilin enhancer)-2. This proteolytic cleavage releases the Notch intercellular domain that translocates into the nucleus and activates the transcription factor RBP-J by inducing the release of co-repressors (e.g., NCOR, CIR, MINT, and HDAC) and recruitment of co-activators, such as Mastermind (MAM), p300, and NACK. The activated transcription factor complex initiates transcription of the direct targets of the pathway, including Hes and Hey. Even though the pathway itself is conceptually simple, it is subjected to a multitude of regulatory inputs at multiple levels, including receptor post-translational maturation and stability/availability of the key pathway components in both the signaling and receptor cells. One of the properties of the Notch pathway is the ability to sustain itself through a series of feed-forward loops, thus resulting in an all-or-nothing response. For example, NACK, which is a transcriptional co-activator in the pathway is itself positively regulated by Notch. The genes shown in the diagram were searched for and identified in the O. brevispinum draft genome (see Table ). Three different searches for Notch related genes in the draft genome were performed, designated by green boxes (BLAST, Exonerate, and conserved domain search respectively), filled boxes indicate positive identification
